Category: Pain Disorder
Organism: Homo sapiens
Source: DisGeNet, disease

Members (25):
- ATL1, ATL3, CCT5, CLTCL1, ELP1, GLA, IFNA2, KIF1A, MPV17, NAGLU, NGF, NTRK1, PRDM12, PRNP, RAB7A, RETREG1, SCN10A, SCN11A, SCN9A, SEPTIN9, SPTLC1, SPTLC2, TRPA1, TTR, WNK1